1,5-bisdiphosphoinositol-1D-myo-inositol (2,3,4,6)tetrakisphosphate (cpd23150) in ModelSEED biochemistry

formula C6H8O30P8, charge -12, mass 820.0; SMILES O=P([O-])([O-])O[C@@H]1[C@@H](OP(=O)([O-])[O-])[C@H](OP(=O)([O-])OP(=O)([O-])O)[C@@H](OP(=O)([O-])[O-])[C@H](OP(=O)([O-])OP(=O)([O-])O)[C@@H]1OP(=O)([O-])[O-]; InChIKey HHQOOERQSFJGEP-SLWYWOEDSA-B

Synonyms: 1,5-bis(diphospho)-1D-myo-inositol 2,3,4,6-tetrakisphosphate; 1D-myo-inositol 1,5-bis(diphosphate) 2,3,4,6-tetrakisphosphate; 1D-myo-inositol 1-diphosphate pentakisphosphate; 1D-myo-Inositol 1,5-bis(diphosphate) 2,3,4,6-tetrakisphosphate

KEGG C20690; MetaCyc CPD-11938; ChEBI 77983

Formed in:
- ATP + H+ + 5-PP-InsP5 <=> ADP + 1,5-bisdiphosphoinositol-1D-myo-inositol (2,3,4,6)tetrakisphosphate (rxn17703, EC 2.7.4.24)
- ATP + H+ + 1-Diphosinositol pentakisphosphate <=> ADP + 1,5-bisdiphosphoinositol-1D-myo-inositol (2,3,4,6)tetrakisphosphate (rxn21273, EC 2.7.4.24)
Consumed in:
- H2O + 1,5-bisdiphosphoinositol-1D-myo-inositol (2,3,4,6)tetrakisphosphate => Phosphate + 2 H+ + 5-PP-InsP5 (rxn21268, EC 3.6.1.52)
- H2O + 1,5-bisdiphosphoinositol-1D-myo-inositol (2,3,4,6)tetrakisphosphate => Phosphate + 2 H+ + 1-Diphosinositol pentakisphosphate (rxn21275, EC 3.6.1.52)